Peptidoglycan biosynthesis in Streptococcus pneumoniae (strain Hungary19A-6)

Class: Cell wall biogenesis

Member: D-alanine--D-alanine ligase, gene ddl (SPH_1779), UniProt B1I733, EC 6.3.2.4
  2 D-alanine + ATP = D-alanyl-D-alanine + ADP + phosphate + H(+) [RHEA:11224]
  Cofactors: Mg(2+), Mn(2+)
  Location: Cytoplasm
  Evidence for the pathway: by sequence model
Member: Phospho-N-acetylmuramoyl-pentapeptide-transferase, gene mraY (SPH_0447), UniProt B1I956, EC 2.7.8.13
  UDP-N-acetyl-alpha-D-muramoyl-L-alanyl-gamma-D-glutamyl-L-lysyl-D-alanyl-D-alanine + di-trans,octa-cis-undecaprenyl phosphate = Mur2Ac(oyl-L-Ala-gamma-D-Glu-L-Lys-D-Ala-D-Ala)-di-trans,octa-cis-undecaprenyl diphosphate + UMP [RHEA:21920]
  Cofactors: Mg(2+)
  Location: Cell membrane; Multi-pass membrane protein
  Evidence for the pathway: by sequence model
Member: UDP-N-acetylglucosamine 1-carboxyvinyltransferase, gene murA1 (SPH_1173), UniProt B1IBM3, EC 2.5.1.7
  phosphoenolpyruvate + UDP-N-acetyl-alpha-D-glucosamine = UDP-N-acetyl-3-O-(1-carboxyvinyl)-alpha-D-glucosamine + phosphate [RHEA:18681]
  Location: Cytoplasm
  Evidence for the pathway: by sequence model
Member: UDP-N-acetylenolpyruvoylglucosamine reductase, gene murB (SPH_1520), UniProt B1ICI9, EC 1.3.1.98
  UDP-N-acetyl-alpha-D-muramate + NADP(+) = UDP-N-acetyl-3-O-(1-carboxyvinyl)-alpha-D-glucosamine + NADPH + H(+) [RHEA:12248]
  Cofactors: FAD
  Location: Cytoplasm
  Function: Cell wall formation.
  Evidence for the pathway: by sequence model
Member: UDP-N-acetylmuramate--L-alanine ligase, gene murC (SPH_1633), UniProt B1ICU3, EC 6.3.2.8
  UDP-N-acetyl-alpha-D-muramate + L-alanine + ATP = UDP-N-acetyl-alpha-D-muramoyl-L-alanine + ADP + phosphate + H(+) [RHEA:23372]
  Location: Cytoplasm
  Evidence for the pathway: by sequence model
Member: UDP-N-acetylmuramoylalanine--D-glutamate ligase, gene murD (SPH_0782), UniProt B1IAM3, EC 6.3.2.9
  UDP-N-acetyl-alpha-D-muramoyl-L-alanine + D-glutamate + ATP = UDP-N-acetyl-alpha-D-muramoyl-L-alanyl-D-glutamate + ADP + phosphate + H(+) [RHEA:16429]
  Location: Cytoplasm
  Function: Cell wall formation. Catalyzes the addition of glutamate to the nucleotide precursor UDP-N-acetylmuramoyl-L-alanine (UMA).
  Evidence for the pathway: by sequence model
Member: UDP-N-acetylglucosamine--N-acetylmuramyl-(pentapeptide) pyrophosphoryl-undecaprenol N-acetylglucosamine transferase, gene murG (SPH_0783), UniProt B1IAM4, EC 2.4.1.227
  Mur2Ac(oyl-L-Ala-gamma-D-Glu-L-Lys-D-Ala-D-Ala)-di-trans,octa-cis-undecaprenyl diphosphate + UDP-N-acetyl-alpha-D-glucosamine = beta-D-GlcNAc-(1->4)-Mur2Ac(oyl-L-Ala-gamma-D-Glu-L-Lys-D-Ala-D-Ala)-di-trans,octa-cis-undecaprenyl diphosphate + UDP + H(+) [RHEA:23192]
  Location: Cell membrane; Peripheral membrane protein; Cytoplasmic side
  Evidence for the pathway: by sequence model
Member: Glutamate racemase, gene murI (SPH_1997), UniProt B1I891, EC 5.1.1.3
  L-glutamate = D-glutamate [RHEA:12813]
  Evidence for the pathway: by sequence model
